PFOS-mediated induction and progression of PCa
Pharmacokinetics and Pharmacodynamics of Perfluorooctane Sulfonate (PFOS) and Its Role in the Development and Progression of Prostate, Ovarian and Breast Cancers. Uche Okuu Arunsi, et al. Cancers (Basel). 2025 Nov;17(21). PMC12609813, F2

PFOS-mediated induction and progression of PCa. PFOS mediates the transition from normal prostate epithelium to clinical adenocarcinoma. A: The mechanisms of tumor initiation by PFOS involve oxidative stress, DNA damage, inflammation, and telomere shortening, leading to prostatic intraepithelial neoplasia (PIN). B: The formation of PIN can be driven by the activation of other signaling nodes, such as PI3K/Akt/NF-κB. C: Progression is driven by activation of oncogenes such as c-MYC and the repression of PTEN by PFOS. D: PFOS-mediated increase in the expression of IL-8, MMP-2, MMP-9, and VEGF then mediates the transformation of occult adenocarcinoma to clinical adenocarcinoma. E: Other signaling pathways, such as WNT/β-catenin, N-Cadherin and vimentin further facilitate the metastasis of PCa to distant organs Generated with BioRender (https://app.biorender.com, accessed on 28 October 2025)

Possible Homo sapiens genes, matched automatically to the figure's text: CTNNB1, CDH2, PTEN
